7-cyano-7-deazaguanine biosynthesis in Shewanella sp. (strain MR-7)

Class: Purine metabolism

Member: 7-cyano-7-deazaguanine synthase, gene queC (Shewmr7_1916), UniProt Q0HVF0, EC 6.3.4.20
  7-carboxy-7-carbaguanine + NH4(+) + 2 ATP => 7-cyano-7-carbaguanine + 2 AMP + 2 diphosphate + 2 H(+) [RHEA:27982]
  7-carboxy-7-carbaguanine + ATP + H(+) => 7-carboxyadenylyl-7-carbaguanine + diphosphate [RHEA:85175]
  7-carboxyadenylyl-7-carbaguanine + NH4(+) => 7-amido-7-carbaguanine + AMP + 2 H(+) [RHEA:85179]
  7-amido-7-carbaguanine + ATP => 7-iminomethyladenylyl-7-carbaguanine + diphosphate [RHEA:85183]
  7-iminomethyladenylyl-7-carbaguanine => 7-cyano-7-carbaguanine + AMP + H(+) [RHEA:85187]
  Cofactors: Zn(2+)
  Function: Catalyzes the ATP-dependent conversion of 7-carboxy-7-deazaguanine (CDG) to 7-cyano-7-deazaguanine (preQ(0)).
  Evidence for the pathway: by sequence model
